EC 3.1.1.95: aclacinomycin methylesterase (BRENDA)
KEGG pathways: Biosynthesis of secondary metabolites; Biosynthesis of type II polyketide products

Protein in Streptomyces purpurascens: studied in [Wang 2000]; rdmC (Q54528) [Jansson 2003]
Natural substrates and products in Streptomyces purpurascens: aclacinomycin T + H2O -> 15-demethylaclacinomycin T + methanol [Wang 2000]
KM in Streptomyces purpurascens: 0.0155 mM for aclacinomycin T (pH 7.5, 37°C) [Wang 2000]
Specific activity in Streptomyces purpurascens: 169.4 µmol/min/mg (pH 7.5, 37°C) [Wang 2000]
Function in Streptomyces purpurascens: physiological function (the enzyme is involved in the modification of modify the aklavinone skeleton in the biosynthesis of anthracyclines in Streptomyces species) [Jansson 2003]
Source tissue in Streptomyces purpurascens: mycelium [Wang 2000]
Subunits in Streptomyces purpurascens: monomer (1 * 30000, SDS-PAGE) [Wang 2000]; monomer (1 * 31729, calculated from sequence) [Wang 2000]
Molecular weight in Streptomyces purpurascens: 30000 Da (1 * 30000, SDS-PAGE) [Wang 2000]; 31729 Da (1 * 31729, calculated from sequence) [Wang 2000]; 33000 Da (gel filtration) [Wang 2000]
pH optimum in Streptomyces purpurascens: 7.5 [Wang 2000]
Temperature optimum in Streptomyces purpurascens: 37 °C [Wang 2000]
Temperature range in Streptomyces purpurascens: 30-45 °C (30°C: 58% of maximal activity, 45°C: 87% of maximal activity) [Wang 2000]
Crystal structure in Streptomyces purpurascens: vapor diffusion in hanging drops, crystal structures RdmC in complex with the product analogues 10-demethoxycarbonylaclacinomycin T and 10-decarboxymethylaclacinomycin A are determined to nominal resolutions of 1.45 and 1.95 A, respectively [Jansson 2003]
Cloning in Streptomyces purpurascens: expressed in Streptomyces lividans TK24 [Wang 2000]
Names used in Streptomyces purpurascens: RdmC [Wang 2000]

References:
[Wang 2000] Wang, Y.; Niemi, J.; Airas, K.; Ylihonko, K.; Hakala, J.; Mäntsälä, P. Modifications of aclacinomycin T by aclacinomycin methyl esterase (RdmC) and aclacinomycin-10-hydroxylase (RdmB) from Streptomyces purpurascens (2000), Biochim. Biophys. Acta, 1480, 191-200.
[Jansson 2003] Jansson, A.; Niemi, J.; Mäntsälä, P.; Schneider, G. Crystal structure of aclacinomycin methylesterase with bound product analogues: implications for anthracycline recognition and mechanism (2003), J. Biol. Chem., 278, 39006-39013.